MNXR197992: Campesterol,NADPH:brassinosteroid C22alpha-hydroxylase

Reaction: 6-deoxycathasterone + NADP(+) + H2O = campestanol + H(+) + O2 + NADPH
Mass and charge balanced.
Compounds:
- 6-deoxycathasterone (MNXM1371645; chebi:20714), C28H50O2, charge 0, SMILES CC(C)[C@H](C)C[C@H](O)[C@@H](C)[C@H]1CC[C@H]2[C@@H]3CC[C@H]4C[C@@H](O)CC[C@]4(C)[C@H]3CC[C@]12C
- NADP(+) (MNXM5; chebi:58349), C21H25N7O17P3, charge -3, SMILES NC(=O)C1=CC=C[N+]([C@@H]2O[C@H](COP(=O)([O-])OP(=O)([O-])OC[C@H]3O[C@@H](N4C=NC5=C4N=CN=C5N)[C@H](OP(=O)([O-])[O-])[C@@H]3O)[C@@H](O)[C@H]2O)=C1
- H2O (WATER; mnx:WATER), H2O, charge 0, SMILES [H]O[H]
- campestanol (MNXM1371753; chebi:36799), C28H50O, charge 0, SMILES CC(C)[C@H](C)CC[C@@H](C)[C@H]1CC[C@H]2[C@@H]3CC[C@H]4C[C@@H](O)CC[C@]4(C)[C@H]3CC[C@]12C
- H(+) (MNXM1; mnx:PROTON), H, charge 1, SMILES [H+]
- O2 (MNXM735438; chebi:15379), O2, charge 0, SMILES O=O
- NADPH (MNXM738702; chebi:57783), C21H26N7O17P3, charge -4, SMILES NC(=O)C1=CN([C@@H]2O[C@H](COP(=O)([O-])OP(=O)([O-])OC[C@H]3O[C@@H](N4C=NC5=C4N=CN=C5N)[C@H](OP(=O)([O-])[O-])[C@@H]3O)[C@@H](O)[C@H]2O)C=CC1
EC numbers: 1.14.13; 1.14.13.-

The same reaction in each source database:
- SABIO-RK 12699: NADPH + O2 + Campestanol = H2O + NADP+ + 6-Deoxocathasterone
- ModelSEED rxn07287 (Campesterol,NADPH:brassinosteroid C22alpha-hydroxylase; R07454): NADPH + O2 + H+ + Campestanol = H2O + NADP + 6-Deoxocathasterone
